EC 1.14.15.1: camphor 5-monooxygenase (BRENDA) (part 1 of 6)
Reaction: (+)-Camphor + reduced putidaredoxin + O2 = (+)-exo-5-hydroxycamphor + oxidized putidaredoxin + H2O
Class: Oxidoreductases > Acting on paired donors, with incorporation or reduction of molecular oxygen > With reduced iron-sulfur protein as one donor, and incorporation of one atom of oxygen into the other donor
Synonyms: 2-bornanone 5-exo-hydroxylase, bornanone 5-exo-hydroxylase, CamC, camphor 5-exo-hydroxylase, camphor 5-exo-methylene hydroxylase, camphor 5-exohydroxylase, camphor 5-hydroxylase, Camphor 5-monooxygenase, camphor hydroxylase, camphor hydroxylase cytochrome P450cam, camphor methylene hydroxylase, camphor monooxygenase, class I cytochrome P450, CYP101, CYP101A1, CYP101B1, CYP101C1, CYP101D1, CYP101D2, CYP111A2, Cyt P450cam, cytochrome P-450-CAM, cytochrome P450 cam, cytochrome P450(cam), cytochrome p450cam, cytochrome P450cam monooxygenase, d-camphor monooxygenase, D-camphor-exo-hydroxylase, haem mono-oxygenase CYP101, methylene hydroxylase, methylene monooxygenase, moe, oxygenase, camphor 5-mono-, P450cam, P450cam monooxygenase
BRENDA pathways: camphor degradation
MetaCyc pathways: (R)-camphor degradation; (S)-camphor degradation; adamantanone degradation

Protein in Pseudomonas putida: Accession Number PC00183 [Hedegaard 1965, Smith Eble 1984, Sligar 1991, Tsai 1971, Katagiri 1968, Peterson 1972, Yoshioka 2000, Loida 1993, Hishiki 2000, Unno 2002, Nickerson 1997, French 2001, Jones 2001, Harford-Cross 2000, Yoshioka 2001, Lo 1999]; PpG786, mutant derived from PpG1; Accession Number PC00183 [Tyson 1972, Gunsalus 1978, Gould 1981, Gelb 1982a, Gelb 1982b]; CYP101; Accession Number PC00183 [Schlichting 2000]; studied in [Sibbesen 1998, Bell 2003a, Pochapsky 2003, Purdy 2004, Tosha 2004, Murugan 2004, Deprez 2002, Ichinose 2004, Mouri 2006a, Kuznetsov 2006, Purdy 2006, Mouri 2006b, Koe 2005, Celik 2005, Davydov 2005, Spolitak 2005, Nagano 2005, Glascock 2005, Michizoe 2005, Hirao 2006, Zurek 2006, Pochapsky 2009, Ryan 2008, Kim 2009, Spolitak 2008]; studied in [Altun 2008, OuYang 2008, Asciutto 2012, Hiruma 2014a, Prasad 2011, Dang 2011, Franke 2015]; camC (P00183) (Accession Number PC00183) [Lee 2001]; camC (P00183) [Sono 2005, Limburg 2005, Bell 2003b, Wei 2005, Murugan 2006, Rui 2006, Karyakin 2007, Swart 2005, Altun 2006, Spolitak 2006, Verras 2006, Sakurai 2009, Kim 2008, Behera 2008, Hayashi 2009, Lee 2010, Asciutto 2011, Kelly 2015, Vandemeulebroucke 2015, Basom 2017, Liou 2017, Kammoonah 2018, Johnson 2016, Hiruma 2014b, Eichler 2016]; camC (P00183) [Wang 2015, Basom 2015, Lai 2016, Aldag 2009, Skinner 2015, Rydzewski 2017, Skinner 2021]; camC (P00183) (strain containing the C334A mutant enzyme, gene camC) [Manna 2006]; variant C334A conferred to as wild-type [OuYang 2006]; gene camC [Murugan 2005, Hoffmann 2011]
Reaction and mechanism in Pseudomonas putida: (+)-camphor + reduced putidaredoxin + O2 = (+)-exo-5-hydroxycamphor + oxidized putidaredoxin + H2O (multi-component mixed function oxidase, consisting of putidaredoxin reductase, putidaredoxin and cytochrome P450cam, heme-thiolate protein) [Tyson 1972]; (+)-camphor + reduced putidaredoxin + O2 = (+)-exo-5-hydroxycamphor + oxidized putidaredoxin + H2O (model for putidaredoxin activity, primary role of putidaredoxin is to prevent uncoupling by enforcing conformations of enzyme that prevent loss of substrate and to enforce conformations that permit efficient proton transfer) [Pochapsky 2003]; (+)-camphor + reduced putidaredoxin + O2 = (+)-exo-5-hydroxycamphor + oxidized putidaredoxin + H2O (putidaredoxin acts as a shuttle for transport of electrons from putidaredoxin reductase to enzyme) [Purdy 2004]; (+)-camphor + reduced putidaredoxin + O2 = (+)-exo-5-hydroxycamphor + oxidized putidaredoxin + H2O (binding of putidaredoxin forces selection of the active conformation of enzyme) [Wei 2005]; (+)-camphor + reduced putidaredoxin + O2 = (+)-exo-5-hydroxycamphor + oxidized putidaredoxin + H2O (the acvtive conformation of enzyme is stabilized by binding of the substrate at the active site) [Murugan 2004]; (+)-camphor + reduced putidaredoxin + O2 = (+)-exo-5-hydroxycamphor + oxidized putidaredoxin + H2O (oxygen-transfer reaction via a monooxygenation mechanism) [Ichinose 2004]; (+)-camphor + reduced putidaredoxin + O2 = (+)-exo-5-hydroxycamphor + oxidized putidaredoxin + H2O (reaction mechanism, and second reductive step of the mechanism of interaction and electron transfer, overview) [Kuznetsov 2006]; (+)-camphor + reduced putidaredoxin + O2 = (+)-exo-5-hydroxycamphor + oxidized putidaredoxin + H2O (K+ plays an important role in substrate binding and structural and conformational stability of the enzyme) [OuYang 2006]; (+)-camphor + reduced putidaredoxin + O2 = (+)-exo-5-hydroxycamphor + oxidized putidaredoxin + H2O (mechanism of O2 activation: binding of O2 to ferrous P450cam to yield the ferric-superoxo form, oxyP450cam, followed by an irreversible, long-range electron transfer from putidaredoxin to reduce the oxyP450cam, camphor is bound to all enzyme forms, overview) [Purdy 2006]; (+)-camphor + reduced putidaredoxin + O2 = (+)-exo-5-hydroxycamphor + oxidized putidaredoxin + H2O (the active site structure changes due to putidaredoxin-enzyme interaction involving salt bridge and hydrogen bonding network between Arg112, His355, Leu356, and the heme ligand Cys357) [Karyakin 2007]
Reaction and mechanism in Pseudomonas putida: (+)-camphor + reduced putidaredoxin + O2 = (+)-exo-5-hydroxycamphor + oxidized putidaredoxin + H2O (active binding of substrate camphor, analysis by density functional theory calculations, residue Tyr96 is important forming a strong hydrogen bond, catalytic cycle of cytochrome P450, the strong hydrogen bonding is not affected by the enzyme's environment, reaction mechanism, overview) [Swart 2005]; (+)-camphor + reduced putidaredoxin + O2 = (+)-exo-5-hydroxycamphor + oxidized putidaredoxin + H2O (via H2O2 and a nucleophilic intermediate, the substrate can modulate the properties of both the monoxygenase active-oxygen intermediates and the proton-delivery network that encompasses them, the catalytic cycle, overview) [Davydov 2005]; (+)-camphor + reduced putidaredoxin + O2 = (+)-exo-5-hydroxycamphor + oxidized putidaredoxin + H2O (rebound mechanism of C-H hydroxylation by P450, molecular dynamics) [Altun 2006]; (+)-camphor + reduced putidaredoxin + O2 = (+)-exo-5-hydroxycamphor + oxidized putidaredoxin + H2O (reaction mechanism) [Spolitak 2005]; (+)-camphor + reduced putidaredoxin + O2 = (+)-exo-5-hydroxycamphor + oxidized putidaredoxin + H2O (reaction mechanism and cycle of the enzyme including postulated intermediates, detailed overview) [Glascock 2005]; (+)-camphor + reduced putidaredoxin + O2 = (+)-exo-5-hydroxycamphor + oxidized putidaredoxin + H2O (reaction mechanism involving a heme ring and residue Asp297, modelling of the hydroxylation of camphor and the hydrogen abstraction from heme using combined quantum mechanical/molecular mechanical method) [Zurek 2006]; (+)-camphor + reduced putidaredoxin + O2 = (+)-exo-5-hydroxycamphor + oxidized putidaredoxin + H2O (proposed catalytic cycle for cytochrome P450, overview) [Vandemeulebroucke 2015]; (+)-camphor + reduced putidaredoxin + O2 = (+)-exo-5-hydroxycamphor + oxidized putidaredoxin + H2O (proposed catalytic cycle for cytochrome P450, a ferryl-oxo Pi-cation porphyrin radical, is the putative oxidant that reacts directly with substrate, overview. The axial ligand to the heme iron, a cysteine thiolate, is generally believed to control P450 reactivity) [Aldag 2009]
Natural substrates and products in Pseudomonas putida: (+)-camphor + putidaredoxin + O2 -> (R)-exo-5-hydroxycamphor + oxidized putidaredoxin + H2O (product: i.e. (+)-exo-5-hydroxycamphor) [Hedegaard 1965, Tyson 1972, Gunsalus 1978, Gould 1981, Gelb 1982a, Smith Eble 1984, Gelb 1982b, Yoshioka 2000, Loida 1993, Schlichting 2000, Unno 2002, Nickerson 1997, French 2001, Jones 2001, Yoshioka 2001, Lo 1999]; (+)-camphor + O2 + reduced putidaredoxin -> (+)-exo-5-hydroxycamphor + oxidized putidaredoxin + H2O [Mouri 2006a, Murugan 2006, Manna 2006, OuYang 2006, Purdy 2006, Rui 2006, Karyakin 2007, Mouri 2006b, Koe 2005, Celik 2005, Swart 2005, Murugan 2005, Davydov 2005, Altun 2006, Spolitak 2005, Nagano 2005, Glascock 2005, Michizoe 2005, Hirao 2006, Zurek 2006, Verras 2006]; (+)-camphor + O2 + reduced putidaredoxin -> (+)-exo-5-hydroxycamphor + oxidized putidaredoxin + H2O (terminal monooxygenase in a three-component camphor-hydroxylating system from Pseudomonas putida, the reaction cycle requires two distinct electron transfer processes from the [2Fe-2S] containing putidaredoxin to P450cam) [Kuznetsov 2006]; (1R)-camphor + putidaredoxin + O2 -> 5-exo-(1R)-hydroxycamphor + oxidized putidaredoxin + H2O (putidaredoxin transfers electrons from NADH to P450cam in a coupled assay method) [Hoffmann 2011]; (+)-camphor + reduced putidaredoxin + O2 -> (+)-exo-5-hydroxycamphor + oxidized putidaredoxin + H2O [Hiruma 2014a, Prasad 2011, Dang 2011, Kelly 2015, Vandemeulebroucke 2015, Basom 2017, Johnson 2016, Hiruma 2014b, Eichler 2016, Basom 2015, Aldag 2009, Skinner 2015]; (+)-camphor + reduced putidaredoxin + O2 -> borneol + oxidized putidaredoxin + H2O (under low oxygen conditions borneol is formed instead of 5-ketocamphor) [Prasad 2011]
Substrates and products in Pseudomonas putida: 1,2-campholide + putidaredoxin + O2 -> 5-exo-hydroxy-1,2-campholide + oxidized putidaredoxin + H2O [Hedegaard 1965, Tyson 1972]; (+)-camphor + putidaredoxin + O2 -> (R)-exo-5-hydroxycamphor + oxidized putidaredoxin + H2O (the (+)- and (-)-enantiomers serve as substrates; product: i.e. (+)-exo-5-hydroxycamphor) [Tyson 1972]; 5-exo-bromocamphor + putidaredoxin + O2 -> 5-ketocamphor + oxidized putidaredoxin + Br- + H2O ((+)- and (-)-enantiomer) [Gould 1981]; 1-dehydrocamphor + putidaredoxin + O2 -> exo-5,6-epoxycamphor + oxidized putidaredoxin + H2O [Gelb 1982a]; (+)-camphor + reduced putidaredoxin + O2 <=> (+)-exo-5-hydroxycamphor + oxidized putidaredoxin + H2O [Smith Eble 1984, Purdy 2006]; 5,5-difluorocamphor + putidaredoxin + O2 -> 5,5-difluoro-9-hydroxycamphor + oxidized putidaredoxin + H2O [Smith Eble 1984]; (+)-camphor + putidaredoxin + O2 -> (R)-exo-5-hydroxycamphor + oxidized putidaredoxin + H2O (when deuterated at either 5-exo- or 5-endo-position, only 5-exo-hydroxycamphor is the product; product: i.e. (+)-exo-5-hydroxycamphor) [Gelb 1982b]; ethylbenzene + putidaredoxin + O2 -> 1-phenylethanol + oxidized putidaredoxin + H2O (at 5% of the reaction with (+)-camphor; product: ratio of (R)- to (S)-1-phenylethanol produced depends on mutant form) [Loida 1993]; (R)-2-ethylhexanol + reduced putidaredoxin + O2 <=> (R)-2-ethylhexanoic acid + oxidized putidaredoxin + H2O [French 2001]; (R)-3-ethylhexanol + putidaredoxin + O2 -> 2-ethylhexanoic acid + 2-ethyl-1,2-hexanediol + 2-ethyl-1,3-hexanediol + 2-ethyl-1,4-hexanediol + oxidized putidaredoxin + H2O (product: ratio: 50:13:15:8) [French 2001]; (S)-2-ethylhexanol + reduced putidaredoxin + O2 <=> (S)-2-ethylhexanoic acid + oxidized putidaredoxin + H2O [French 2001]; (S)-3-ethylhexanol + putidaredoxin + O2 -> 2-ethylhexanoic aicd + 2-ethyl-1,2-hexanediol + 2-ethyl-1,3-hexanediol + 2-ethyl-1,4-hexanediol + oxidized putidaredoxin + H2O (the (S)-isomer is turned over 1.4times faster than the (R)-isomer; product: ratio: 15:53:28:10) [French 2001]; 1,2,4,5-tetrachlorobenzene + putidaredoxin + O2 -> 2,3,5,6-tetrachlorophenol + oxidized putidaredoxin + H2O [Jones 2001]; 1,2-dichlorobenzene + putidaredoxin + O2 -> 2,3-dichlorophenol + 3,4-dichlorophenol + oxidized putidaredoxin + H2O [Jones 2001]; 1,3,5-trichlorobenzene + putidaredoxin + O2 -> 2,4,6-trichlorophenol + oxidized putidaredoxin + H2O [Jones 2001]; 1,3-dichlorobenzene + putidaredoxin + O2 -> 2,6-dichlorophenol + 2,4-dichlorophenol + 2,5-dichlorophenol + 2,3-dichlorophenol + oxidized putidaredoxin + H2O [Jones 2001]
Substrates and products in Pseudomonas putida: 1,4-dichlorobenzene + putidaredoxin + O2 -> 2,5-dichlorophenol + oxidized putidaredoxin + H2O [Jones 2001]; benzo[a]pyrene + putidaredoxin + O2 -> 3-hydroxybenzo[a]pyrene + oxidized putidaredoxin + H2O [Harford-Cross 2000]; fluoranthene + putidaredoxin + O2 -> 3-fluoranthol + oxidized putidaredoxin + H2O [Harford-Cross 2000]; phenanthrene + putidaredoxin + O2 -> 1-phenanthrol + 2-phenanthrol + 3-phenanthrol + 4-phenanthrol + oxidized putidaredoxin + H2O [Harford-Cross 2000]; pyrene + putidaredoxin + O2 -> 1-pyrenol + 2-pyrenol + 1,6-pyrenequinone + 1,8-pyrenequinone + oxidized putidaredoxin + H2O [Harford-Cross 2000]; (1R)-5,5-difluorocamphor + putidaredoxin + O2 -> ? + oxidized putidaredoxin + H2O [Sono 2005]; (1R)-5-exo-methoxycamphor + putidaredoxin + O2 -> ? + oxidized putidaredoxin + H2O [Sono 2005]; (1R)-5-methylenylcamphor + putidaredoxin + O2 -> ? + oxidized putidaredoxin + H2O [Sono 2005]; (1R)-camphor + putidaredoxin + O2 -> ? + oxidized putidaredoxin + H2O [Sono 2005, Deprez 2002]; (1R)-norcamphor + putidaredoxin + O2 -> ? + oxidized putidaredoxin + H2O [Sono 2005]; (1S)-camphor + putidaredoxin + O2 -> ? + oxidized putidaredoxin + H2O [Sono 2005]; adamantanone + putidaredoxin + O2 -> ? + oxidized putidaredoxin + H2O [Sono 2005]; (+)-alpha-pinene + putidaredoxin + O2 -> ? + oxidized putidaredoxin + H2O [Bell 2003a]; 1,3,5-trichlorobenzene + putidaredoxin + O2 -> ? + oxidized putidaredoxin + H2O [Bell 2003a]; (+)-camphor + putidaredoxin + O2 -> (R)-exo-5-hydroxycamphor + oxidized putidaredoxin + H2O [Purdy 2004]; (+)-alpha-pinene + putidaredoxin + O2 -> (+)-cis-verbenol + (+)-myrtenol + (+)-verbenone + oxidized putidaredoxin + H2O [Bell 2003b]; (1R)-camphor enol ether + putidaredoxin + O2 -> ? + oxidized putidaredoxin + H2O [Deprez 2002]; (1R)-camphor N-methyl imine + putidaredoxin + O2 -> ? + oxidized putidaredoxin + H2O [Deprez 2002]; (1R)-camphor oxime + putidaredoxin + O2 -> ? + oxidized putidaredoxin + H2O [Deprez 2002]; (1R)-endo-borneol allyl ether + putidaredoxin + O2 -> ? + oxidized putidaredoxin + H2O [Deprez 2002]; (1R)-endo-borneol methyl ether + putidaredoxin + O2 -> ? + oxidized putidaredoxin + H2O [Deprez 2002]; (1R)-endo-borneol propyl ether + putidaredoxin + O2 -> ? + oxidized putidaredoxin + H2O [Deprez 2002]; (1R)-iso-borneol methyl ether + putidaredoxin + O2 -> ? + oxidized putidaredoxin + H2O [Deprez 2002]; (+)-camphor + O2 + reduced putidaredoxin -> (+)-exo-5-hydroxycamphor + oxidized putidaredoxin + H2O (binding of camphor is strongly dependent on the concentration of alcohols, alcohol expels camphor out of the heme cavity of the enzyme by affecting tertiary structure of Cyt P450cam as well as by modifying the solubility properties of camphor in aqueous medium, overview) [Murugan 2006]
Substrates and products in Pseudomonas putida: release of the substrate is caused both due to increased solubility of the substrate in solution in presence of alcohol and due to change in the tertiary structure of the active site of the enzyme, addition of alcohols to cytochrome P450cam causes a small change in the secondary structural elements but a significant change in the tertiary structural organization of the enzyme [Murugan 2006]; (+)-camphor + O2 + reduced putidaredoxin -> (+)-exo-5-hydroxycamphor + oxidized putidaredoxin + H2O (second reductive step of the mechanism of interaction and electron transfer, overview) [Kuznetsov 2006]; (+)-camphor + O2 + reduced putidaredoxin -> (+)-exo-5-hydroxycamphor + oxidized putidaredoxin + H2O (analysis of protein-protein interactions between enzyme and cofactor, overview) [Karyakin 2007]; (+)-camphor + O2 + reduced putidaredoxin -> (+)-exo-5-hydroxycamphor + oxidized putidaredoxin + H2O (regio- and stereospecific hydroxylation) [Mouri 2006b]; 1,2-dibromo-3-chloropropane + O2 + reduced putidaredoxin -> 1-bromo-3-chloroacetone + allyl chloride + H2O + putidaredoxin + Br- (dehalogenation, bromochloroacetone is the major conversion product when the incubation medium is saturated with oxygen, while allyl chloride is the sole product in the absence of oxygen; product: a number of bromochloropropene are also formed to a minor extent by an elimination mechanism, product determination) [Koe 2005]; relative stability of dibromochloropropane and products, overview [Koe 2005]; indole + O2 + reduced putidaredoxin -> 3-hydroxyindole + oxidized putidaredoxin + H2O (no substrate of the wild-type enzyme, but a good substrate for Y96 mutants, mutant screening, overview; product: 3-hydroxyindole undergoes spontaneous air oxidation to produce the insoluble dye indigo) [Celik 2005]; 5,5-difluorocamphor + O2 + reduced putidaredoxin -> ? [Davydov 2005]; 5-methylenyl-camphor + O2 + reduced putidaredoxin -> ? [Davydov 2005]; adamantanone + O2 + reduced putidaredoxin -> ? [Davydov 2005]; the properties and reactivity of the oxyheme and of both the primary and the annealed intermediates are modulated by a bound substrate, including alterations in the properties of the heme center, the presence of any alternative substrate increases the lifetime of hydroperoxoferri-P450cam no less than about 20fold, especially 5-methylenyl-camphor [Davydov 2005]; norcamphor + O2 + reduced putidaredoxin -> ? [Davydov 2005]; (+)-camphor + O2 + reduced putidaredoxin -> (+)-exo-5-hydroxycamphor + oxidized putidaredoxin + H2O (regio- and stereoselective C-H bond hydroxylation, rebound mechanism, overview) [Altun 2006]

References:
[Hedegaard 1965] Hedegaard, J.; Gunsalus, I.C. Mixed function oxidation. IV. An induced methylene hydroxylase in camphor oxidation (1965), J. Biol. Chem., 240, 4038-4043.
[Tyson 1972] Tyson, C.T.; Lipscomb, J.D.; Gunsalus, I.C. The role of putidaredoxin and P450 cam in methylene hydroxylation (1972), J. Biol. Chem., 247, 5777-5784.
[Gunsalus 1978] Gunsalus, I.C.; Wagner, G.C. Bacterial P-450cam methylene monooxygenase components: cytochrome m, putidaredoxin, and putidaredoxin reductase (1978), Methods Enzymol., 52, 166-188.
[Gould 1981] Gould, P.V.; Gelb, M.H.; Sligar, S.G. Interaction of 5-bromocamphor with cytochrome P-450 cam. Production of 5-ketocamphor from a mixed spin state hemoprotein (1981), J. Biol. Chem., 256, 6686-6691.
[Gelb 1982a] Gelb, M.H.; Mälkönen, P.; Sligar, S.G. Cytochrome P450cam catalyzed epoxidation of dehydrocamphor (1982), Biochem. Biophys. Res. Commun., 104, 853-858.
[Smith Eble 1984] Smith Eble, K.; Dawson, J.H. Novel reactivity of cytochrome P-450-CAM. Methyl hydroxylation of 5,5-difluorocamphor (1984), J. Biol. Chem., 259, 14389-14393.
[Sligar 1991] Sligar, S.G.; Filipovic, D.; Stayton, P.S. Mutagenesis of cytochromes P450cam and b5 (1991), Methods Enzymol., 206, 31-49.
[Gelb 1982b] Gelb, M.H.; Heimbrook, D.C.; Mälkönen, P.; Sligar, S.G. Stereochemistry and deuterium isotope effects in camphor hydroxylation by the cytochrome P450cam monoxygenase system (1982), Biochemistry, 21, 370-377.
[Tsai 1971] Tsai, R.L.; Gunsalus, I.C.; Dus, K. Composition and structure of camphor hydroxylase components and homology between putidaredoxin and adrenodoxin (1971), Biochem. Biophys. Res. Commun., 45, 1300-1306.
[Katagiri 1968] Katagiri, M.; Ganguli, B.N.; Gunsalus, I.C. Reduction of palmitoyl dihydroxyacetone phosphate by mitochondria (1968), J. Biol. Chem., 243, 3542-3555.
[Peterson 1972] Peterson, J.A.; Ishimura, Y.; Griffith, B.W. Pseudomonas putida cytochrome P-450: characterization of an oxygenated form of the hemoprotein (1972), Arch. Biochem. Biophys., 149, 197-208.
[Yoshioka 2000] Yoshioka, S.; Takahashi, S.; Ishimori, K.; Morishima, I. Roles of the axial push effect in cytochrome P450cam studied with the site-directed mutagenesis at the heme proximal site (2000), J. Inorg. Biochem., 81, 141-151.
[Loida 1993] Loida, P.J.; Sligar, S.G. Engineering cytochrome P-450cam to increase the stereospecificity and coupling of aliphatic hydroxylation (1993), Protein Eng., 6, 207-212.
[Hishiki 2000] Hishiki, T.; Shimada, H.; Nagano, S.; Egawa, T.; Kanamori, Y.; Makino, R.; Park, S.Y.; Adachi, S.I.; Shiro, Y.; Ishimura, Y. X-ray crystal structure and catalytic properties of Thr252Ile mutant of cytochrome P450cam: roles of Thr252 and water in the active center (2000), J. Biochem., 128, 965-974.
[Schlichting 2000] Schlichting, I.; Berendzen, J.; Chu, K.; Stock, A.M.; Maves, S.A.; Benson, D.E.; Sweet, R.M.; Ringe, D.; Petsko, G.A.; Sligar, S.G. The catalytic pathway of cytochrome P450cam at atomic resolution (2000), Science, 287, 1615-1622.
[Unno 2002] Unno, M.; Christian, J.F.; Sjodin, T.; Benson, D.E.; Macdonald, I.D.G.; Sligar, S.G.; Champion, P.M. Complex formation of cytochrome P450cam with putidaredoxin: evidence for protein-specific interactions involving the proximal thiolate ligand (2002), J. Biol. Chem., 277, 2547-2553.
[Nickerson 1997] Nickerson, D.P.; Wong, L.L. The dimerization of Pseudomonas putida cytochrome P450cam: practical consequences and engineering of a monomeric enzyme (1997), Protein Eng., 10, 1357-1361.
[French 2001] French, K.J.; Strickler, M.D.; Rock, D.A.; Rock, D.A.; Bennett, G.A.; Wahlstrom, J.L.; Goldstein, B.M.; Jones, J.P. Benign synthesis of 2-ethylhexanoic acid by cytochrome P450cam: enzymatic, crystallographic, and theoretical studies (2001), Biochemistry, 40, 9532-9538.
[Jones 2001] Jones, J.P.; O'Hare, E.J.; Wong, L.L. Oxidation of polychlorinated benzenes by genetically engineered CYP101 (cytochrome P450(cam)) (2001), Eur. J. Biochem., 268, 1460-1467.
[Harford-Cross 2000] Harford-Cross, C.F.; Carmichael, A.B.; Allan, F.K.; England, P.A.; Rouch, D.A.; Wong, L.L. Protein engineering of cytochrome p450(cam) (CYP101) for the oxidation of polycyclic aromatic hydrocarbons (2000), Protein Eng., 13, 121-128.
[Yoshioka 2001] Yoshioka, S.; Takahashi, S.; Hori, H.; Ishimori, K.; Morishima, I. Proximal cysteine residue is essential for the enzymatic activities of cytochrome P450cam (2001), Eur. J. Biochem., 268, 252-259.
[Sibbesen 1998] Sibbesen, O.; Zhang, Z.; Ortiz de Montellano, P.R. Cytochrome P450cam substrate specificity: relationship between structure and catalytic oxidation of alkylbenzenes (1998), Arch. Biochem. Biophys., 353, 285-296.
[Lee 2001] Lee, D.S; Park, S.Y.; Yamane, K.; Obayashi, E.; Hori, H.; Shiro, Y. Structural characterization of n-butyl-isocyanide complexes of cytochromes p450nor and P450cam (2001), Biochemistry, 40, 2669-2677.
[Lo 1999] Lo, K.K.; Wong, L.L.; Hill, A.O. Surface-modified mutants of cytochrome p450cam enzymatic properties and electrochemistry (1999), FEBS Lett., 451, 342-346.
[Sono 2005] Sono, M.; Perera, R.; Jin, S.; Makris, T.M.; Sligar, S.G.; Bryson, T.A.; Dawson, J.H. The influence of substrate on the spectral properties of oxyferrous wild-type and T252A cytochrome P450-CAM (2005), Arch. Biochem. Biophys., 436, 40-49.
[Bell 2003a] Bell, S.G.; Chen, X.; Xu, F.; Rao, Z.; Wong, L.L. Engineering substrate recognition in catalysis by cytochrome P450cam (2003), Biochem. Soc. Trans., 31, 558-562.
[Pochapsky 2003] Pochapsky, S.S.; Pochapsky, T.C.; Wei, J.W. A model for effector activity in a highly specific biological electron transfer complex: the cytochrome P450(cam)-putidaredoxin couple (2003), Biochemistry, 42, 5649-5656.
[Purdy 2004] Purdy, M.M.; Koo, L.S.; Ortiz de Montellano, P.R.; Klinman, J.P. Steady-state kinetic investigation of cytochrome P450cam: interaction with redox partners and reaction with molecular oxygen (2004), Biochemistry, 43, 271-281.
[Limburg 2005] Limburg, J.; LeBrun, L.A.; Ortiz de Montellano, P.R. The P450cam G248E mutant covalently binds its prosthetic heme group (2005), Biochemistry, 44, 4091-4099.
[Bell 2003b] Bell, S.G.; Chen, X.; Sowden, R.J.; Xu, F.; Williams, J.N.; Wong, L.L.; Rao, Z. Molecular recognition in (+)-alpha-pinene oxidation by cytochrome P450cam (2003), J. Am. Chem. Soc., 125, 705-714.
[Wei 2005] Wei, J.Y.; Pochapsky, T.C.; Pochapsky, S.S. Detection of a high-barrier conformational change in the active site of cytochrome P450cam upon binding of putidaredoxin (2005), J. Am. Chem. Soc., 127, 6974-6976.
[Tosha 2004] Tosha, T.; Yoshioka, S.; Ishimori, K.; Morishima, I. L358P mutation on cytochrome P450cam simulates structural changes upon putidaredoxin binding: the structural changes trigger electron transfer to oxy-P450cam from electron donors (2004), J. Biol. Chem., 279, 42836-42843.
[Murugan 2004] Murugan, R.; Mazumdar, S. Role of substrate on the conformational stability of the heme active site of cytochrome P450cam: effect of temperature and low concentrations of denaturants (2004), J. Biol. Inorg. Chem., 9, 477-488.
[Deprez 2002] Deprez, E.; Gill, E.; Helms, V.; Wade, R.C.; Hui Bon Hoa, G. Specific and non-specific effects of potassium cations on substrate-protein interactions in cytochromes P450cam and P450lin (2002), J. Inorg. Biochem., 91, 597-606.
[Ichinose 2004] Ichinose, H.; Michizoe, J.; Maruyama, T.; Kamiya, N.; Goto, M. Electron-transfer reactions and functionalization of cytochrome P450cam monooxygenase system in reverse micelles (2004), Langmuir, 20, 5564-5568.
[Mouri 2006a] Mouri, T.; Michizoe, J.; Ichinose, H.; Kamiya, N.; Goto, M. A recombinant Escherichia coli whole cell biocatalyst harboring a cytochrome P450cam monooxygenase system coupled with enzymatic cofactor regeneration (2006), Appl. Microbiol. Biotechnol., 72, 514-520.
[Murugan 2006] Murugan, R.; Mazumdar, S. Effect of alcohols on binding of camphor to cytochrome P450cam: spectroscopic and stopped flow transient kinetic studies (2006), Arch. Biochem. Biophys., 455, 154-162.
[Kuznetsov 2006] Kuznetsov, V.Y.; Poulos, T.L.; Sevrioukova, I.F. Putidaredoxin-to-cytochrome P450cam electron transfer: differences between the two reductive steps required for catalysis (2006), Biochemistry, 45, 11934-11944.
[Manna 2006] Manna, S.K.; Mazumdar, S. Role of threonine 101 on the stability of the heme active site of cytochrome P450cam: multiwavelength circular dichroism studies (2006), Biochemistry, 45, 12715-12722.
[OuYang 2006] OuYang, B.; Pochapsky, S.S.; Pagani, G.M.; Pochapsky, T.C. Specific effects of potassium ion binding on wild-type and L358P cytochrome P450cam (2006), Biochemistry, 45, 14379-14388.
[Purdy 2006] Purdy, M.M.; Koo, L.S.; Montellano, P.R.; Klinman, J.P. Mechanism of O2 activation by cytochrome P450cam studied by isotope effects and transient state kinetics (2006), Biochemistry, 45, 15793-15806.
[Rui 2006] Rui, L.; Pochapsky, S.S.; Pochapsky, T.C. Comparison of the complexes formed by cytochrome P450cam with cytochrome b5 and putidaredoxin, two effectors of camphor hydroxylase activity (2006), Biochemistry, 45, 3887-3897.
[Karyakin 2007] Karyakin, A.; Motiejunas, D.; Wade, R.C.; Jung, C. FTIR studies of the redox partner interaction in cytochrome P450: the Pdx-P 450cam couple (2007), Biochim. Biophys. Acta, 1770, 420-431.
[Mouri 2006b] Mouri, T.; Kamiya, N.; Goto, M. Increasing the catalytic performance of a whole cell biocatalyst harboring a cytochrome p450cam system by stabilization of an electron transfer component (2006), Biotechnol. Lett., 28, 1509-1513.
[Koe 2005] Koe, G.S.; Vilker, V.L. Effect of oxygen on the dehalogenation of 1,2-dibromo-3-chloropropane by cytochrome P450cam (CYP101) (2005), Biotechnol. Prog., 21, 1119-1127.
[Celik 2005] Celik, A.; Speight, R.E.; Turner, N.J. Identification of broad specificity P450CAM variants by primary screening against indole as substrate (2005), Chem. Commun. (Camb. ), 2005, 3652-3654.
[Swart 2005] Swart, M.; Groenhof, A.R.; Ehlers, A.W.; Lammertsma, K. Substrate binding in the active site of cytochrome P450cam (2005), Chem. Phys. Lett., 403, 35-41.
[Murugan 2005] Murugan, R.; Mazumdar, S. Structure and redox properties of the haem centre in the C357M mutant of cytochrome P450cam (2005), ChemBioChem, 6, 1204-1211.
[Davydov 2005] Davydov, R.; Perera, R.; Jin, S.; Yang, T.C.; Bryson, T.A.; Sono, M.; Dawson, J.H.; Hoffman, B.M. Substrate modulation of the properties and reactivity of the oxy-ferrous and hydroperoxo-ferric intermediates of cytochrome P450cam as shown by cryoreduction-EPR/ENDOR spectroscopy (2005), J. Am. Chem. Soc., 127, 1403-1413.
[Altun 2006] Altun, A.; Guallar, V.; Friesner, R.A.; Shaik, S.; Thiel, W. The effect of heme environment on the hydrogen abstraction reaction of camphor in P450cam catalysis: a QM/MM study (2006), J. Am. Chem. Soc., 128, 3924-3925.
[Spolitak 2005] Spolitak, T.; Dawson, J.H.; Ballou, D.P. Reaction of ferric cytochrome P450cam with peracids: kinetic characterization of intermediates on the reaction pathway (2005), J. Biol. Chem., 280, 20300-20309.
[Nagano 2005] Nagano, S.; Poulos, T.L. Crystallographic study on the dioxygen complex of wild-type and mutant cytochrome P450cam. Implications for the dioxygen activation mechanism (2005), J. Biol. Chem., 280, 31659-31663.
[Glascock 2005] Glascock, M.C.; Ballou, D.P.; Dawson, J.H. Direct observation of a novel perturbed oxyferrous catalytic intermediate during reduced putidaredoxin-initiated turnover of cytochrome P-450-CAM: probing the effector role of putidaredoxin in catalysis (2005), J. Biol. Chem., 280, 42134-42141.
[Michizoe 2005] Michizoe, J.; Ichinose, H.; Kamiya, N.; Maruyama, T.; Goto, M. Functionalization of the cytochrome P450cam monooxygenase system in the cell-like aqueous compartments of water-in-oil emulsions (2005), J. Biosci. Bioeng., 99, 12-17.
[Spolitak 2006] Spolitak, T.; Dawson, J.H.; Ballou, D.P. Rapid kinetics investigations of peracid oxidation of ferric cytochrome P450cam: nature and possible function of compound ES (2006), J. Inorg. Biochem., 100, 2034-2044.
[Hirao 2006] Hirao, H.; Kumar, D.; Shaik, S. On the identity and reactivity patterns of the "second oxidant" of the T252A mutant of cytochrome P450cam in the oxidation of 5-methylenenylcamphor (2006), J. Inorg. Biochem., 100, 2054-2068.
[Zurek 2006] Zurek, J.; Foloppe, N.; Harvey, J.N.; Mulholland, A.J. Mechanisms of reaction in cytochrome P450: hydroxylation of camphor in P450cam (2006), Org. Biomol. Chem., 4, 3931-3937.
[Verras 2006] Verras, A.; Alian, A.; de Montellano, P.R. Cytochrome P450 active site plasticity: attenuation of imidazole binding in cytochrome P450(cam) by an L244A mutation (2006), Protein Eng. Des. Sel., 19, 491-496.
[Sakurai 2009] Sakurai, K.; Shimada, H.; Hayashi, T.; Tsukihara, T. Substrate binding induces structural changes in cytochrome P450cam (2009), Acta Crystallogr. Sect. F, 65, 80-83.
[Kim 2008] Kim, D.; Heo, Y.S.; Ortiz de Montellano, P.R. Efficient catalytic turnover of cytochrome P450(cam) is supported by a T252N mutation (2008), Arch. Biochem. Biophys., 474, 150-156.
[Pochapsky 2009] Pochapsky, S.S.; Dang, M.; OuYang, B.; Simorellis, A.K.; Pochapsky, T.C. Redox-dependent dynamics in cytochrome P450cam (2009), Biochemistry, 48, 4254-4261.
[Behera 2008] Behera, R.K.; Mazumdar, S. Roles of two surface residues near the access channel in the substrate recognition by cytochrome P450cam (2008), Biophys. Chem., 135, 1-6.
[Ryan 2008] Ryan, J.; Clark, D. P450cam biocatalysis in surfactant-stabilized two-phase emulsions (2008), Biotechnol. Bioeng., 99, 1311-1319.
[Kim 2009] Kim, D.; Ortiz de Montellano, P.R. Tricistronic overexpression of cytochrome P450cam, putidaredoxin, and putidaredoxin reductase provides a useful cell-based catalytic system (2009), Biotechnol. Lett., 31, 1427-1431.
[Hayashi 2009] Hayashi, T.; Harada, K.; Sakurai, K.; Shimada, H.; Hirota, S. A role of the heme-7-propionate side chain in cytochrome P450cam as a gate for regulating the access of water molecules to the substrate-binding site (2009), J. Am. Chem. Soc., 131, 1398-1400.
[Spolitak 2008] Spolitak, T.; Dawson, J.H.; Ballou, D.P. Replacement of tyrosine residues by phenylalanine in cytochrome P450cam alters the formation of Cpd II-like species in reactions with artificial oxidants (2008), J. Biol. Inorg. Chem., 13, 599-611.
[Altun 2008] Altun, A.; Kumar, D.; Neese, F.; Thiel, W. Multireference ab initio quantum mechanics/molecular mechanics study on intermediates in the catalytic cycle of cytochrome P450(cam) (2008), J. Phys. Chem. A, 112, 12904-12910.
[OuYang 2008] OuYang, B.; Pochapsky, S.S.; Dang, M.; Pochapsky, T.C. A functional proline switch in cytochrome P450cam (2008), Structure, 16, 916-923.
[Lee 2010] Lee, Y.T.; Wilson, R.F.; Rupniewski, I.; Goodin, D.B. P450cam visits an open conformation in the absence of substrate (2010), Biochemistry, 49, 3412-3419.
[Asciutto 2011] Asciutto, E.K.; Dang, M.; Pochapsky, S.S.; Madura, J.D.; Pochapsky, T.C. Experimentally restrained molecular dynamics simulations for characterizing the open states of cytochrome P450cam (2011), Biochemistry, 50, 1664-1671.
[Hoffmann 2011] Hoffmann, G.; Boensch, K.; Greiner-Stoeffele, T.; Ballschmiter, M. Changing the substrate specificity of P450cam towards diphenylmethane by semi-rational enzyme engineering (2011), Protein Eng. Des. Sel., 24, 439-446.
[Asciutto 2012] Asciutto, E.K.; Young, M.J.; Madura, J.; Pochapsky, S.S.; Pochapsky, T.C. Solution structural ensembles of substrate-free cytochrome P450(cam) (2012), Biochemistry, 51, 3383-3393.
[Hiruma 2014a] Hiruma, Y.; Gupta, A.; Kloosterman, A.; Olijve, C.; Olmez, B.; Hass, M.A.; Ubbink, M. Hot-spot residues in the cytochrome p450cam-putidaredoxin binding interface (2014), ChemBioChem, 15, 80-86.
[Prasad 2011] Prasad, B.; Rojubally, A.; Plettner, E. Identification of camphor oxidation and reduction products in Pseudomonas putida: new activity of the cytochrome P450cam system (2011), J. Chem. Ecol., 37, 657-667.
[Dang 2011] Dang, M.; Pochapsky, S.; Pochapsky, T. Spring-loading the active site of cytochrome P450 cam (2011), Metallomics, 3, 339-343.
[Kelly 2015] Kelly, P.; Eichler, A.; Herter, S.; Kranz, D.; Turner, N.; Flitsch, S. Active site diversification of P450cam with indole generates catalysts for benzylic oxidation reactions (2015), Beilstein J. Org. Chem., 11, 1713-1720 .
[Vandemeulebroucke 2015] Vandemeulebroucke, A.; Aldag, C.; Stiebritz, M.; Reiher, M.; Hilvert, D. Kinetic consequences of introducing a proximal selenocysteine ligand into cytochrome P450cam (2015), Biochemistry, 54, 6692-6703 .
[Basom 2017] Basom, E.; Manifold, B.; Thielges, M. Conformational heterogeneity and the affinity of substrate molecular recognition by cytochrome P450cam (2017), Biochemistry, 56, 3248-3256 .
[Liou 2017] Liou, S.H.; Myers, W.K.; Oswald, J.D.; Britt, R.D.; Goodin, D.B. Putidaredoxin binds to the same site on cytochrome P450cam in the open and closed conformation (2017), Biochemistry, 56, 4371-4378 .
[Kammoonah 2018] Kammoonah, S.; Prasad, B.; Balaraman, P.; Mundhada, H.; Schwaneberg, U.; Plettner, E. Selecting of a cytochrome P450cam SeSaM library with 3-chloroindole and endosulfan - Identification of mutants that dehalogenate 3-chloroindole (2018), Biochim. Biophys. Acta, 1866, 68-79 .
[Johnson 2016] Johnson, E.O.; Wong, L.L. Partial fusion of a cytochrome P450 system by carboxy-terminal attachment of putidaredoxin reductase to P450cam (CYP101A1) (2016), Catal. Sci. Technol., 6, 7549-7560 .
[Hiruma 2014b] Hiruma, Y.; Gupta, A.; Kloosterman, A.; Olijve, C.; Oelmez, B.; Hass, M.; Ubbink, M. Hot-spot residues in the cytochrome P450cam-putidaredoxin binding interface (2014), ChemBioChem, 15, 80-86 .
[Eichler 2016] Eichler, A.; Gricman, Å.; Herter, S.; Kelly, P.; Turner, N.; Pleiss, J.; Flitsch, S. Enantioselective benzylic hydroxylation catalysed by P450 monooxygenases characterisation of a P450cam mutant library and molecular modelling (2016), ChemBioChem, 17, 426-432 .
[Franke 2015] Franke, A.; van Eldik, R. Spectroscopic and kinetic evidence for the crucial role of compound 0 in the P450cam-catalyzed hydroxylation of camphor by hydrogen peroxide (2015), Chemistry, 21, 15201-15210 .
[Wang 2015] Wang, B.; Li, C.; Dubey, K.D.; Shaik, S. Quantum mechanical/molecular mechanical calculated reactivity networks reveal how cytochrome P450cam and its T252A mutant select their oxidation pathways (2015), J. Am. Chem. Soc., 137, 7379-7390 .
[Basom 2015] Basom, E.; Spearman, J.; Thielges, M. Conformational landscape and the selectivity of cytochrome P450cam (2015), J. Phys. Chem. B, 119, 6620-6627 .
[Lai 2016] Lai, R.; Li, H. Hydrogen abstraction of camphor catalyzed by cytochrome P450cam A QM/MM study (2016), J. Phys. Chem. B, 120, 12312-12320 .
[Aldag 2009] Aldag, C.; Gromov, I.A.; Garcia-Rubio, I.; von Koenig, K.; Schlichting, I.; Jaun, B.; Hilvert, D. Probing the role of the proximal heme ligand in cytochrome P450cam by recombinant incorporation of selenocysteine (2009), Proc. Natl. Acad. Sci. USA, 106, 5481-5486 .
[Skinner 2015] Skinner, S.; Liu, W.; Hiruma, Y.; Timmer, M.; Blok, A.; Hass, M.; Ubbink, M. Delicate conformational balance of the redox enzyme cytochrome P450cam (2015), Proc. Natl. Acad. Sci. USA, 112, 9022-9027 .
[Rydzewski 2017] Rydzewski, J.; Nowak, W. Thermodynamics of camphor migration in cytochrome P450cam by atomistic simulations (2017), Sci. Rep., 7, 7736 .
[Skinner 2021] Skinner, S.P.; Follmer, A.H.; Ubbink, M.; Poulos, T.L.; Houwing-Duistermaat, J.J.; Paci, E. Partial opening of cytochrome P450cam (CYP101A1) is driven by allostery and putidaredoxin binding (2021), Biochemistry, 60, 2932-2942 .